Regulated entity: FLIP-FIGNL1 DNA interstrand crosslink repair complex
Type: complex
Organism: Homo sapiens
Identifier: SIGNOR-C703
Members: FIGNL1, FIRRM

Curated causal relations that act on it:
- FIGNL1 (Fidgetin-like protein 1) is a component of FLIP-FIGNL1 DNA interstrand crosslink repair complex (complex).
  Evidence (PMID 38286805; Homo sapiens, HEK-293T cell): FLIP is recruited to damage foci and forms a complex with FIGNL1. Both proteins have epistatic roles in ICL repair, forming a stable complex.
- FIRRM (FIGNL1-interacting regulator of recombination and mitosis) is a component of FLIP-FIGNL1 DNA interstrand crosslink repair complex (complex).
  Evidence (PMID 38286805; Homo sapiens, HEK-293T cell): FLIP is recruited to damage foci and forms a complex with FIGNL1. Both proteins have epistatic roles in ICL repair, forming a stable complex.